# Glycylpeptide N-tetradecanoyltransferase (gene NMT1, UniProt A4FU65, HMDBP10652, locus 17q21.31)

Organism: Homo sapiens
Type: enzyme
General function: Involved in glycylpeptide N-tetradecanoyltransferase activity
Specific function: Adds a myristoyl group to the N-terminal glycine residue of certain cellular proteins
Domains: NMT_C (PF02799)

## Associated metabolites
Tetradecanoyl-CoA

## Gene Ontology
Function: n-acyltransferase activity; glycylpeptide n-tetradecanoyltransferase activity; acyltransferase activity; transferase activity, transferring acyl groups other than amino-acyl groups; transferase activity; catalytic activity; transferase activity, transferring acyl groups
Process: protein amino acid lipidation; n-terminal protein lipidation; n-terminal protein myristoylation; protein modification process; macromolecule modification; macromolecule metabolic process; metabolic process

## References
PMID 15489334